Chorismate biosynthesis in Streptococcus pneumoniae (strain CGSP14)

Class: Metabolic intermediate biosynthesis

Sub-pathway: chorismate from D-erythrose 4-phosphate and phosphoenolpyruvate
Step 2 of 7: 3-dehydroquinate synthase, gene aroB (SPCG_1365), UniProt B2IQJ3, EC 4.2.3.4
  7-phospho-2-dehydro-3-deoxy-D-arabino-heptonate = 3-dehydroquinate + phosphate [RHEA:21968]
  Cofactors: Co(2+), Zn(2+), NAD(+)
  Location: Cytoplasm
  Evidence for the pathway: by sequence model
Step 3 of 7: 3-dehydroquinate dehydratase, gene aroD (SPCG_1367), UniProt B2IQJ5, EC 4.2.1.10
  3-dehydroquinate = 3-dehydroshikimate + H2O [RHEA:21096]
  Evidence for the pathway: by sequence model
Step 4 of 7: Shikimate dehydrogenase (NADP(+)), gene aroE (SPCG_1366), UniProt B2IQJ4, EC 1.1.1.25
  shikimate + NADP(+) = 3-dehydroshikimate + NADPH + H(+) [RHEA:17737]
  Function: Involved in the biosynthesis of the chorismate, which leads to the biosynthesis of aromatic amino acids. Catalyzes the reversible NADPH linked reduction of 3-dehydroshikimate (DHSA) to yield shikimate (SA).
  Evidence for the pathway: by sequence model
Step 7 of 7: Chorismate synthase, gene aroC (SPCG_1364), UniProt B2IQJ2, EC 4.2.3.5
  5-O-(1-carboxyvinyl)-3-phosphoshikimate = chorismate + phosphate [RHEA:21020]
  Cofactors: FMNH2
  Function: Catalyzes the anti-1,4-elimination of the C-3 phosphate and the C-6 proR hydrogen from 5-enolpyruvylshikimate-3-phosphate (EPSP) to yield chorismate, which is the branch point compound that serves as the starting substrate for the three terminal pathways of aromatic amino acid biosynthesis. This reaction introduces a second double bond into the aromatic ring system.
  Evidence for the pathway: by sequence model
